Relations of Homo sapiens LPCAT4 in KEGG, through Pathway Commons
Pathway Commons derived these pairs by rule from the database's reactions. Any PMIDs belong to those reactions, and may not test the pair.

LPCAT4 catalyses a step that follows the step catalysed by ACAA1; ACOT12; ACOT4; AWAT2; CPT1A; CPT1B; CPT1C; CPT2; DLAT; ELOVL6; GCAT; GNPNAT1; LRAT; PIGG; SOAT1.
LPCAT4 catalyses a step that precedes the step catalysed by AACS [PMID 7061490, 9212163, 9461603, 12623130, 15367102, 15485873 and 18 more]; AASDHPPT [PMID 9212163, 9461603, 11286508, 12815048, 15367102, 15485873 and 16 more]; ACAA1 [PMID 6766863, 11330072]; ACER3; ALDH3A1; ALDH3A2; AWAT2; CPT1A [PMID 9691089]; CPT1B [PMID 9344464]; CPT1C; CPT2 [PMID 1528846]; DLAT; ELOVL6; GCAT; LRAT [PMID 9920938]; SOAT1.